Thiorphan
Rattus norvegicus, Comparative Toxicogenomics Database, MeSH D015244

Thiorphan results in decreased activity of protein:
- Mme (PMID 3481337)

Interactions in context:
- naltrindole inhibits the reaction [[Thiorphan binds to and results in decreased activity of MME protein] which results in increased susceptibility to Cocaine] (PMID 19279569)
- [Thiorphan binds to and results in decreased activity of MME protein] which results in increased susceptibility to Cocaine (PMID 19279569)
